MNXR179172: aminopeptidase (ala-asp)

Reaction: L-alanine (MNXM1105732) + L-aspartate (MNXM1364497) = L-ala-L-asp (MNXM527714) + H2O (WATER)
Not balanced or not checked.
Compounds:
- L-alanine (MNXM1105732; chebi:57972), C3H7NO2, charge 0, SMILES C[C@H]([NH3+])C(=O)[O-]
- L-aspartate (MNXM1364497; chebi:29991), C4H6NO4, charge -1, SMILES [NH3+][C@@H](CC(=O)[O-])C(=O)[O-]
- L-ala-L-asp (MNXM527714; seedM:cpd29695)
- H2O (WATER; mnx:WATER), H2O, charge 0, SMILES [H]O[H]

The same reaction in each source database:
- ModelSEED rxn30237 (aminopeptidase (ala-asp); AMPEPAD): H2O + L-ala-L-asp = L-Alanine + L-Aspartate
